A drug group

## Class
Antineoplastic
DG01529  Topoisomerase inhibitor

Name of this drug group: Topoisomerase II inhibitor
KEGG drug group DG01527

## Members
Etoposide
D00125  Etoposide (JP19/USP/INN)  <JP/US>
D04107  Etoposide phosphate (USAN)  <US>
D02698  Teniposide (USP/INN)
Doxorubicin
D03899  Doxorubicin (USAN/INN)
D01275  Doxorubicin hydrochloride (JP19/USP)  <JP/US>
Daunorubicin
D07776  Daunorubicin (INN)
D01264  Daunorubicin hydrochloride (JP19/USP)  <JP/US>
D10787  Daunorubicin citrate
Epirubicin
D07901  Epirubicin (INN)
D02214  Epirubicin hydrochloride (JP19/USP)  <JP/US>
Idarubicin
D08062  Idarubicin (INN)
D01747  Idarubicin hydrochloride (JP19/USP)  <JP/US>
Mitoxantrone
D08224  Mitoxantrone (INN)
D02166  Mitoxantrone hydrochloride (JAN/USP)  <JP/US>
Pirarubicin
D01885  Pirarubicin (JP19/INN)
D08386  Pirarubicin hydrochloride  <JP>
Amrubicin
D08854  Amrubicin (USAN/INN)
D07100  Amrubicin hydrochloride (JAN/USAN)  <JP>
Pixantrone
D05522  Pixantrone (USAN/INN)
D09654  Pixantrone dimaleate (USAN)
D02321  Amsacrine (USAN/INN)
D08024  Vosaroxin (USAN)
D01404  Sobuzoxane (JAN)  <JP>
Amonafide
D10090  Amonafide (USAN)
D10091  Amonafide l-malate (USAN)
D03602  Crisnatol mesylate (USAN)
D04498  Idronoxil (USAN/INN)
D04685  Ledoxantrone trihydrochloride (USAN)
D08871  Berubicin hydrochloride (USAN)
D08981  Quarfloxin (USAN)
D12844  Naxtarubicin (USAN)
